rmt3
Schizosaccharomyces pombe, Gene Ontology annotations (PomBase)

Regulator gene: SPBC8D2.10c, ribosomal protein arginine N-methyltransferase Rmt3

Targets (1):
- rps2 (SPCC576.08c), 40S ribosomal protein uS5: target of protein-arginine N-methyltransferase activity, mutant phenotype, PMID 15175657; target of protein-arginine omega-N asymmetric methyltransferase activity, experiment, PMID 15175657
